Curated chemical-gene interactions, Comparative Toxicogenomics Database
Organism: Mus musculus

Interactions in context:
- TALDO1 gene mutant form results in increased abundance of the compound (PMID 19436114)

Compound: xylulose-5-phosphate (MeSH C031625)
